# Freeze-dried human anti-tetanus immunoglobulin
KEGG drug D08791
Also called: Tetanothera (TN)

[Efficacy]
* Prophylactic (tetanus)

[Classification]
* Anatomical Therapeutic Chemical (ATC) classification > J ANTIINFECTIVES FOR SYSTEMIC USE > J06 IMMUNE SERA AND IMMUNOGLOBULINS > J06B IMMUNOGLOBULINS > J06BB Specific immunoglobulins > J06BB02 Tetanus immunoglobulin
* Therapeutic category of drugs in Japan > 6  Agents against pathologic organisms and parasites > 63  Biological preparations > 634  Human blood preparations > 6343  Plasma preparations

[Comment]
* Therapeutic category: 6343
* ATC code: J06BB02
* Chemical structure group: DG00670
* Product (DG00670): D08782<JP> D08791<JP> D08801<JP>

[Cross-references]
* PubChem: 96025474
